Organism: Aspergillus fumigatus (strain ATCC MYA-4609 / CBS 101355 / FGSC A1100 / Af293) (Neosartorya fumigata)

Sub-pathway: (S)-malate from isocitrate
Step 1 of 2: Isocitrate lyase, gene icl1, UniProt Q6T267, EC 4.1.3.1, 4.1.3.30
  D-threo-isocitrate = glyoxylate + succinate [RHEA:13245]
  (2S,3R)-3-hydroxybutane-1,2,3-tricarboxylate = pyruvate + succinate [RHEA:16809]
  Cofactors: Mg(2+)
  Location: Glyoxysome

Pathway: glyoxylate cycle (carbohydrate metabolism) in Aspergillus fumigatus (strain ATCC MYA-4609 / CBS 101355 / FGSC A1100 / Af293) (Neosartorya fumigata).
